EC 1.14.11.58: ornithine lipid ester-linked acyl 2-hydroxylase

Class: Oxidoreductases (EC 1.-.-.-) > Acting on paired donors, with incorporation or reduction of molecular oxygen. The oxygen incorporated need not be derived from O2 (EC 1.14.-.-) > With 2-oxoglutarate as one donor, and incorporation of one atom each of oxygen into both donors (EC 1.14.11.-)
Reaction catalysed:
- an N(2)-[(3R)-3-(2-saturated-acyloxy)acyl]-L-ornithine lipid + 2-oxoglutarate + O2 = a 2-hydroxyornithine lipid + succinate + CO2
Rhea reactions: an N(2)-[(3R)-3-(2-saturated-acyloxy)acyl]-L-ornithine lipid + 2-oxoglutarate + O2 = a 2-hydroxyornithine lipid + succinate + CO2 (RHEA:55756)
Comments:
- The enzyme, characterized from the bacterium Rhizobium tropici, catalyzes the hydroxylation of C-2 of the fatty acyl group that is ester-linked to the 3-hydroxy position of the amide-linked fatty acid.
Pathways recorded on its proteins:
- Lipid metabolism (1)

Swiss-Prot proteins (1 in 1 organisms):
- Rhizobium tropici: olsC (Q4VFY5)
